HMOX1 (Homo sapiens): relations recorded in KEGG
The pairs below are inferred automatically from reactions and complexes. Any citations are for those, not for the pair itself.

HMOX1 catalyses a step that precedes the step catalysed by ACADL; ACADM; ACADS; ACADSB; ACADVL; ACOX1; ACOX3; ENPP1; GCDH; GPD2; IVD; MECR; PIPOX; PRODH2; SDHA.